Enzyme: CASP4
Organism: Homo sapiens
Modification: cleavage
Protein name: Caspase-4

Substrates and sites (the sources may list a subunit or partner of the modifying enzyme):
- CASP3: Asp9 [HPRD; PMID 9233763]; Asp175 [HPRD; PMID 9233763, 9694885]
- GSDMD: Asp275 [SIGNOR; PMID 26375003]